Quinuclidinyl Benzilate
organism not stated, Comparative Toxicogenomics Database, MeSH D011813

Interactions in context:
- Quinuclidinyl Benzilate binds to and results in decreased activity of CHRM1 protein (PMID 9533112)
